O-Sialoglycoproteins (cpd27695) in ModelSEED biochemistry

formula C4H5N2O3R4, charge 1; SMILES *[NH2+][C@@H](*)C(=O)N[C@@H](*)C(=O)O*

Synonyms: a O-sialoglycoprotein

MetaCyc O-Sialoglycoproteins

Consumed in:
- H2O + O-Sialoglycoproteins <=> Peptides (rxn18150, EC 3.4.24.57)
- H2O + O-Sialoglycoproteins <=> H+ + 2 Peptides-holder (rxn41093, EC 3.4.24.57)